(3R)-all-trans-3-hydroxyretinal (cpd24301) in ModelSEED biochemistry

formula C20H28O2, charge 0, mass 300.0; SMILES CC1=C(/C=C/C(C)=C/C=C/C(C)=C/C=O)C(C)(C)C[C@H](O)C1; InChIKey QPRQNCDEPWLQRO-ZCEAMUHZSA-N

MetaCyc CPD-14334

Formed in:
- 2 NADH + 2 O2 + 2 H+ + Zeaxanthin => 2 H2O + 2 NAD + (3R)-11-cis-3-hydroxyretinal + (3R)-all-trans-3-hydroxyretinal (rxn23613, EC 1.14.13.-)
- O2 + Zeaxanthin => (3R)-11-cis-3-hydroxyretinal + (3R)-all-trans-3-hydroxyretinal (rxn48366)
Consumed in:
- (3R)-all-trans-3-hydroxyretinal + Retinoid-binding-proteins <=> H2O + 3R-All-trans-3-hydroxyretinal-RBPs (rxn23615)
- (3R)-all-trans-3-hydroxyretinal + Retinoid-binding-proteins <=> 3R-All-trans-3-hydroxyretinal-RBPs (rxn40512)